CCDC146: innate immunity interactions
Curated in InnateDB. Organism: Homo sapiens.

- TRIM23 interacts with CCDC146 (physical association). two hybrid, PMID 25416956